MNXR206794: reaction in the MetaNetX namespace

Reaction: 2 UDP + rosuvastatin-glucuronide = 2 UDP-alpha-D-glucuronate + rosuvastatin
Not balanced or not checked.

The same reaction in each source database:
- VMH RSVGLUChc: 2 UDP-D-glucuronate + rosuvastatin => 2 UDP + rosuvastatin-glucuronide
